Organism: Homo sapiens
Modification: cleavage

Substrates and sites (the sources may list a subunit or partner of the modifying enzyme):
- APP: Asp616 [SIGNOR; PMID 10931940]

Enzyme: BACE1
Protein name: Beta-secretase 1